# HutR regulon

Organism: Macrococcus caseolyticus JCSC5402
Source: RegPrecise 3
Regulator type: Transcription factor
Regulation mode: activator (repressor)
Size: 3 genes in 2 operons
Method: comparative genomics reconstruction; positions are relative to the first gene's start codon

Regulated operons:
Operon hutU-hutI
  Site: ATAGTTAGTTTATTTAT at -83 (score 5.9)
  hutU (MCCL_1457): urocanate hydratase
  hutI (MCCL_1456): imidazolonepropionase
Operon hutR
  Site: ATAAATAAACTAACTAT at -50 (score 5.9)
  hutR (MCCL_1458): predicted regulator of histidine utilization, LysR family

Biological process: Histidine utilization
Effector: Histidine
Regulator family: LysR
Regulator locus tag: MCCL_1458
Regulog: HutR - Staphylococcaceae
